Text mining of the figure suggests these Homo sapiens genes: PIN1, ARF5, MAX

Caption: The mature egg cell is polarized (not shown) but after fertilization undergoes a more symmetric stage. Repolarization of the zygote occurs and involves a signaling pathway that includes SSP kinase (translated in the zygote from SSP mRNA delivered by the sperm). A YDA/MAP kinase signaling cascade ensues, leading to phosphorylation of WRKY2 that then expresses WOX8. WOX2 and WOX8 are present in the zygote, but after the first division, WOX2 is in the AC and WOX8 in the BC. PIN7 efflux auxin carrier moves auxin into the AC/EP, until a reversal at the dermatogen stage, when auxin begins being synthesized in the EP and basipetally distributed. At the dermatogen stage, MP marks the inner cells, and PDF2/ATML1 the protoderm. PIN1, controlled by MP is involved in polar auxin transport. PIN1 and TMO7 are regulated by MP in the EP and TMO7 moves to the top suspensor cell/hypophysis, and along with auxin specifies this cell. ARF9/IAA10 is also important for this process. Not all genes involved, nor all localizations/interactions are shown in order to maintain clarity. For example, PIN1 accumulates earlier than the 32-cell stage, but is more randomly localized.
Paper: Genetic activity during early plant embryogenesis. Ran Tian, et al. Biochem J. 2020 Oct 16;477(19):3743-3767. PMC7557148, F2
Pathway figure: Some key events during early embryogenesis in Arabidopsis
